Reaction: L-lysine + (R)-lipoate = Lipoyllysine + H2O
Mass and charge balanced.
Compounds:
- L-lysine (MNXM1364268; chebi:32551), C6H15N2O2, charge 1, SMILES [NH3+]CCCC[C@H]([NH3+])C(=O)[O-]
- (R)-lipoate (MNXM1371179; chebi:83088), C8H13O2S2, charge -1, SMILES O=C([O-])CCCC[C@@H]1CCSS1
- Lipoyllysine (MNXM60228; chebi:175262), C14H26N2O3S2, charge 0, SMILES N[C@H](CCCCNC(=O)CCCCC1CCSS1)C(=O)O
- H2O (WATER; mnx:WATER), H2O, charge 0, SMILES [H]O[H]

The same reaction in each source database:
- BiGG: Lipoate + L-Lysine = H2O H2O + Lipoyllysine
- VMH: Water + h + lipoyllysine => L-lysine + lipoate

Names: RE2459

Source identifiers: BiGG RE2459C, VMH RE2459C
MetaNetX MNXR103682
